mmu-miR-3074-1-3p
Mus musculus, miRTarBase

Content: experimentally tested microRNA to target interactions; genes are those of the organism named

Weak evidence from HITS-CLIP, PMID 21258322 (3):
Exosc1, H2-Q4, Kcnk6

Weak evidence from HITS-CLIP, PMID 23142080 (2):
- Camta1 (calmodulin binding transcription activator 1)
- Slc5a3 (solute carrier family 5 (inositol transporters), member 3)

Weak evidence from HITS-CLIP, PMID 25083871 (11):
- Nbeal1 (neurobeachin like 1)
- Golt1a (golgi transport 1A)
- Fndc1 (fibronectin type III domain containing 1)
- Brix1 (BRX1, biogenesis of ribosomes)
- Ttc14 (tetratricopeptide repeat domain 14)
- Cdc37l1 (cell division cycle 37-like 1)
- Mcc (mutated in colorectal cancers)
- Dnmt3a (DNA methyltransferase 3A)
- Cbx4 (chromobox 4)
- Cd47 (CD47 antigen (Rh-related antigen, integrin-associated signal transducer))
- Ythdc2 (YTH domain containing 2)
